Organism: Cereibacter sphaeroides (strain ATCC 17029 / ATH 2.4.9) (Rhodobacter sphaeroides)

Sub-pathway: D-ribose 5-phosphate from D-ribulose 5-phosphate (non-oxidative stage)
Step 1 of 1: Ribose-5-phosphate isomerase A, gene rpiA (Rsph17029_2003), UniProt A3PL91, EC 5.3.1.6
  aldehydo-D-ribose 5-phosphate = D-ribulose 5-phosphate [RHEA:14657]
  Evidence for the pathway: by sequence model

Sub-pathway: D-glyceraldehyde 3-phosphate and beta-D-fructose 6-phosphate from D-ribose 5-phosphate and D-xylulose 5-phosphate (non-oxidative stage)
Step 2 of 3: Transaldolase, gene tal (Rsph17029_2213), UniProt A3PLV0, EC 2.2.1.2
  D-sedoheptulose 7-phosphate + D-glyceraldehyde 3-phosphate = D-erythrose 4-phosphate + beta-D-fructose 6-phosphate [RHEA:17053]
  Location: Cytoplasm
  Evidence for the pathway: by sequence model

Pathway: pentose phosphate pathway (carbohydrate degradation) in Cereibacter sphaeroides (strain ATCC 17029 / ATH 2.4.9) (Rhodobacter sphaeroides).
